Carnitine biosynthesis in Caenorhabditis elegans

Class: Amine and polyamine biosynthesis

Member: Probable gamma-butyrobetaine dioxygenase, gene gbh-1, UniProt Q19000, EC 1.14.11.1
  4-(trimethylamino)butanoate + 2-oxoglutarate + O2 = carnitine + succinate + CO2 [RHEA:24028]
  Cofactors: Fe(2+), L-ascorbate
  Evidence for the pathway: by similarity
